Na+:H+ antiporter, NhaA family
KEGG ortholog K03313
Symbol: nhaA

## Functional classification
- KEGG Orthology (KO) > Brite Hierarchies > Protein families: signaling and cellular processes > Transporters
- Transporters > Other transporters > Electrochemical potential-driven transporters

## Genes in model organisms
- Escherichia coli K-12 MG1655: nhaA

## Cross-references
- COG: COG3004
- TC: 2.A.33.1

## References
- Vimont S and Berche P. NhaA, an Na(+)/H(+) antiporter involved in environmental survival of Vibrio cholerae. J Bacteriol 182:2937-44 (2000) doi:10.1128/jb.182.10.2937-2944.2000
- Mager T et al. Transport mechanism and pH regulation of the Na+/H+ antiporter NhaA from Escherichia coli: an electrophysiological study. J Biol Chem 286:23570-81 (2011) doi:10.1074/jbc.M111.230235
